Equation: N(3)-fumaramoyl-(S)-2,3-diaminopropanoate + L-leucine + ATP = dapdiamide C + ADP + phosphate + H(+)
Left side:
- N(3)-fumaramoyl-(S)-2,3-diaminopropanoate [N3-fumaramoyl-(S)-2,3-diaminopropanoic acid zwitterion]: CHEBI:84331; formula C7H11N3O4, charge 0; SMILES NC(=O)/C=C/C(=O)NC[C@H]([NH3+])C(=O)[O-]
- L-leucine [L-leucine zwitterion]: CHEBI:57427; formula C6H13NO2, charge 0; SMILES CC(C)C[C@H]([NH3+])C(=O)[O-]
- ATP [ATP(4−)]: CHEBI:30616; formula C10H12N5O13P3, charge -4; SMILES Nc1ncnc2c1ncn2[C@@H]1O[C@H](COP(=O)([O-])OP(=O)([O-])OP(=O)([O-])[O-])[C@@H](O)[C@H]1O
Right side:
- dapdiamide C [dapdiamide C zwitterion]: CHEBI:84322; formula C13H22N4O5, charge 0; SMILES CC(C)C[C@H](NC(=O)[C@@H]([NH3+])CNC(=O)/C=C/C(N)=O)C(=O)[O-]
- ADP [ADP(3−)]: CHEBI:456216; formula C10H12N5O10P2, charge -3; SMILES Nc1ncnc2c1ncn2[C@@H]1O[C@H](COP(=O)([O-])OP(=O)([O-])[O-])[C@@H](O)[C@H]1O
- phosphate [hydrogenphosphate]: CHEBI:43474; formula HO4P, charge -2; SMILES O=P([O-])([O-])O
- H(+) [hydron]: CHEBI:15378; formula H, charge 1; SMILES [H+]
Reaction SMILES (left to right): NC(=O)/C=C/C(=O)NC[C@H]([NH3+])C(=O)[O-].CC(C)C[C@H]([NH3+])C(=O)[O-].NC1=NC=NC2=C1N=CN2[C@@H]1O[C@H](COP(=O)([O-])OP(=O)([O-])OP(=O)([O-])[O-])[C@@H](O)[C@H]1O>>CC(C)C[C@H](NC(=O)[C@@H]([NH3+])CNC(=O)/C=C/C(N)=O)C(=O)[O-].NC1=NC=NC2=C1N=CN2[C@@H]1O[C@H](COP(=O)([O-])OP(=O)([O-])[O-])[C@@H](O)[C@H]1O.O=P([O-])([O-])O.[H+]
Status: approved, chemically balanced.

Enzymes curated in Swiss-Prot (1 proteins, 1 organisms):
- Enterobacter agglomerans (Erwinia herbicola) (Pantoea agglomerans): ddaF (E2JA31; experimental; PMID:19807062)

Literature: PMID:20945916, PMID:19807062

Enzyme classification: EC 6.3.2.47, dapdiamide synthase
Cross-references: MetaCyc RXN-16293; KEGG R10944
Rhea entry RHEA:44352.
